Carbonic anhydrase 2 (can, PA4676); also called Carbonate dehydratase 2

Organism: Pseudomonas aeruginosa PAO1
General function: Involved in carbonate dehydratase activity
Specific function: H(2)CO(3) = CO(2) + H(2)O

Metabolites
Carbon dioxide; Carbonic acid; Hydrogen carbonate; Hydrogen ion; Water

Gene Ontology
Function: binding; carbon-oxygen lyase activity; carbonate dehydratase activity; catalytic activity; cation binding; hydro-lyase activity; ion binding; lyase activity; metal ion binding; transition metal ion binding; zinc ion binding
Process: carbon utilization